diguanylate cyclase
KEGG ortholog K20961
Symbol: vpvC
EC: 2.7.7.65

Pathways
  Biofilm formation - Vibrio cholerae (map05111)

Functional classification
  Enzymes > 2. Transferases > 2.7  Transferring phosphorus-containing groups > 2.7.7  Nucleotidyltransferases > 2.7.7.65  diguanylate cyclase

Cross-references
  COG: COG2199
  GO: 0052621

References
  Beyhan S and Yildiz FH. Smooth to rugose phase variation in Vibrio cholerae can be mediated by a single nucleotide change that targets c-di-GMP signalling pathway. Mol Microbiol 63:995-1007 (2007) doi:10.1111/j.1365-2958.2006.05568.x
